Pathway figure: Pharmacological insights into autophagy modulation in autoimmune diseases
Paper: Pharmacological insights into autophagy modulation in autoimmune diseases. Ming-Yue Wu, et al. Acta Pharm Sin B. 2021 Nov;11(11):3364-3378. PMC8642426, F2
Candidate Homo sapiens genes, from OCR of the figure and alias matching: BECN1, PRKN, ATG5, LAP, ATG3, ATG7, ATG12, MICE, CGAS, TLR3, ATG16L1, NOD2, ULK1, IRGM, PIK3C3, CD4
Candidate Mus musculus genes, from OCR of the figure and alias matching: Becn1, Prkn, Atg5, Atg3, Atg7, Atg12, Cgas, Tlr3, Atg16l1, Nod2, Ulk1, Pik3c3, Cd4

Caption: Autophagy regulation in autoimmune diseases. Autophagy displays differently in different autoimmune diseases. In SLE or IBD, autophagy enhancement contributes to ameliorating syndrome via reducing self-antigens production, cell-specific function regulation, and inflammatory pathway regulation. However, autophagy activation can aggravate RA disease syndrome by inhibiting RA-FLS apoptosis and increasing osteoclast differentiation. Inhibition of autophagy attenuates EAE by prohibiting T cell proliferation and activation.
